# beta-Galactosidase (Aspergillus) (JP18)
KEGG drug D03345
Also called: Oryzatym (TN)

[Efficacy]
  Digestant adjunct (enzyme)

[Classification]
  Therapeutic category of drugs in Japan > 2  Agents affecting individual organs > 23  Digestive organ agents > 233  Stomachics and digestives > 2331  Digestive enzymes
  Drugs listed in the Japanese Pharmacopoeia > Chemicals

[Comment]
  beta-galactosidase [EC:3.2.1.23]
  Therapeutic category: 2331
  Product: D03345<JP>

[Cross-references]
  CAS: 9031-11-2
  PubChem: 17397495
  NIKKAJI: J388.992K
